# Protein ydeP (ydeP, b1501, UniProt P77561)

Organism: Escherichia coli K-12 MG1655
General function: Involved in oxidoreductase activity
Specific function: Probably involved in acid resistance

## Gene Ontology
Function: 4 iron, 4 sulfur cluster binding; binding; catalytic activity; cation binding; formate dehydrogenase activity; ion binding; iron-sulfur cluster binding; metal cluster binding; metal ion binding; molybdenum ion binding; oxidoreductase activity; oxidoreductase activity, acting on the aldehyde or oxo group of donors; oxidoreductase activity, acting on the aldehyde or oxo group of donors, NAD or NADP as acceptor; transition metal ion binding

## References
PMID 9097039, PMID 9278503, PMID 16738553, PMID 12399493, PMID 12694615